Reaction: 1-16:1(9Z)-2-lysophosphatidylcholine + Triacylglycerol (14:0/14:0/16:1(9Z)) = Phosphatidylcholine(16:1(9Z)/16:1(9Z)) + 1,2 ditetradecanoylglycerol
Not balanced or not checked.
Compounds:
- 1-16:1(9Z)-2-lysophosphatidylcholine (MNXM1091650; biggM:1agpc161)
- Triacylglycerol (14:0/14:0/16:1(9Z)) (MNXM1094158; biggM:tag1401401619Z)
- Phosphatidylcholine(16:1(9Z)/16:1(9Z)) (MNXM1093732; biggM:pc161)
- 1,2 ditetradecanoylglycerol (MNXM2902; chebi:83320), C31H60O5, charge 0, SMILES CCCCCCCCCCCCCC(=O)OCC(CO)OC(=O)CCCCCCCCCCCCC

The same reaction in each source database:
- BiGG: 1-16:1(9Z)-2-lysophosphatidylcholine + Triacylglycerol (14:0/14:0/16:1(9Z)) = 1,2-Diacyl-sn-glycerol (ditetradecanoyl, n-C14:0) + Phosphatidylcholine(16:1(9Z)/16:1(9Z))

Names: Phospholipid: diacylglycerol acyltransferase (14:0/14:0/16:1(9Z))

Source identifiers: BiGG PLDAGAT_MYRS_MYRS_HDE_PC_3_c
MetaNetX MNXR161758
